Organism: Homo sapiens

Regulation collected from pathway and interaction resources:
CSNK2A1 (Casein kinase II subunit alpha) activates [this gene product] [HPRD, HPRD-phos, PhosphoPoint, PhosphoSite, SIGNOR, iPTMnet; PMID 10448092]
CSNK2A2 (Casein kinase II subunit alpha') acts on [this gene product] [PhosphoPoint, PhosphoSite; PMID 10448092]
MAPK3 (Mitogen-activated protein kinase 3) activates [this gene product] [PhosphoSite, SIGNOR, iPTMnet, phosphoELM; PMID 11809795]
MYC (Myc proto-oncogene protein) activates [this gene product] [SPIKE; PMID 17093053]
Signalling regulators without a cited paper, each acts on [this gene product]: AKT1 [PhosphoSite, iPTMnet]; PRKACA [iPTMnet]
hsa-miR-34c-5p targets the mRNA of [this gene product] [miRTarBase; PMID 25201524, 28153728]
hsa-miR-449 targets the mRNA of [this gene product] [miRTarBase, ncRDeathDB; PMID 25487955]
Phosphorylation at Thr72 by MAPK3 [KEA, PhosphoSite, SIGNOR, phosphoELM; PMID 11809795]
Phosphorylation at Thr98 by MAPK3 [KEA; PMID 11809795]
Phosphorylation at Thr385 by AKT1 [PhosphoSite]
Phosphorylation at Ser460 by CSNK2A1 [HPRD, KEA, PhosphoSite, SIGNOR; PMID 10448092]
Binding partners, no direction known: BPTF [HINT, HPRD, Lit-BM-17, MPPI, SPIKE; PMID 10727212, 15379550]; DCC [HINT, HPRD, Lit-BM-17, SPIKE; PMID 11527412, 12509857]

Intercellular roles and location: intracellular

Target: MAZ
Identifier: P56270
Protein name: Myc-associated zinc finger protein